Ergosterol Biosynthesis (MetaCyc pathway class)

ModelSEED biochemistry holds 80 reactions in this class.

Broader classes: Sterol Biosynthesis; Fatty Acid and Lipid Biosynthesis

Pathways whose reactions all fall in this class (11):
- epoxysqualene biosynthesis (5 reactions)
- ergosterol biosynthesis I (7 reactions)
- ergosterol biosynthesis II (8 reactions)
- geranyl diphosphate biosynthesis (1 reactions)
- lanosterol biosynthesis (1 reactions)
- methylerythritol phosphate pathway I (15 reactions)
- mevalonate pathway I (8 reactions)
- superpathway of ergosterol biosynthesis I (58 reactions)
- superpathway of ergosterol biosynthesis II (30 reactions)
- trans, trans-farnesyl diphosphate biosynthesis (3 reactions)
- zymosterol biosynthesis (35 reactions)